KEAP1: pathway-derived functional interactions
Reactome functional interaction network. Organism: Homo sapiens.

KEAP1 acts on and is acted on by [catalysis, same complex, shared input] CUL3, RBX1.
KEAP1 is acted on by [catalysis, inhibition, same complex, shared input] NFE2L2.
KEAP1 is acted on by [catalysis] COPS2, COPS3, COPS4, COPS5, COPS6, COPS7A, COPS7B, COPS8, GPS1.
KEAP1 is acted on by [expression control] E2F6, EP300, ESR1, MYC.
KEAP1 is functionally linked, without direction, to [catalysis, inhibition, shared input] RPS27A, UBA52, UBB, UBC.
KEAP1 is functionally linked, without direction, to [same complex, same reaction, shared input] SQSTM1.
KEAP1 is functionally linked, without direction, to [same complex, shared input] CAND1, CCDC22, COMMD1, MAP1LC3B, NEDD8, NPLOC4, SESN1, SESN2, UBE2M, UBXN7, UFD1, VCP.
KEAP1 is functionally linked, without direction, to [same complex] USP15.
KEAP1 is functionally linked, without direction, to [same reaction] AMER1, BRCA1, CDKN1A, DPP3, PALB2.